MNXR173913: ubiquinol-cytochrome c oxidoreductase

Reaction: 2 an oxidized c-type cytochrome (MNXM230) + a ubiquinol (MNXM732273) = 2 Cytochromes-C-Reduced (MNXM537) + a ubiquinone (MNXM731778)
Not balanced or not checked.
Compounds:
- an oxidized c-type cytochrome (MNXM230; metacycM:Cytochromes-C-Oxidized), C34H32FeN4O4S2*2, charge -1, SMILES [*]SC(C)C1=C(C)C2=CC3=C(C(C)S[*])C(C)=C4C=C5C(C)=C(CCC(=O)[O-])C6=[N+]5[Fe-]5(N7C(=CC1=[N+]25)C(C)=C(CCC(=O)[O-])C7=C6)N43
- a ubiquinol (MNXM732273; metacycM:Ubiquinols), C14H19O4*, charge 0, SMILES [*]C/C(C)=C/CC1=C(C)C(O)=C(OC)C(OC)=C1O
- Cytochromes-C-Reduced (MNXM537; seedM:cpd26785), C34H32FeN4O4S2*2, charge -2, SMILES [*]SC(C)C1=C(C)C2=CC3=C(C(C)S[*])C(C)=C4C=C5C(C)=C(CCC(=O)[O-])C6=[N+]5[Fe-2]5(N2C1=CC1=C(C)C(CCC(=O)[O-])=C([CH+]6)N15)N43
- a ubiquinone (MNXM731778; metacycM:Ubiquinones), C14H17O4*, charge 0, SMILES [*]C/C(C)=C/CC1=C(C)C(=O)C(OC)=C(OC)C1=O
EC numbers: 1.10.2.2 (Transferred entry: 7.1.1.8)

The same reaction in each source database:
- ModelSEED rxn16999 (ubiquinol-cytochrome c oxidoreductase; 1.10.2.2-RXN.c; CoQH2-cytochrome c oxidoreductase; QH2:cytochrome c oxidoreductase; coenzyme Q-cytochrome c reductase; coenzyme QH2-cytochrome c reductase; dihydrocoenzyme Q-cytochrome c reductase; electron transport complex III; reduced coenzyme Q-cytochrome c reductase; reduced ubiquinone-cytochrome c oxidoreductase; reduced ubiquinone-cytochrome c reductase, complex III (electron transport); ubihydroquinol:cytochrome c oxidoreductase; ubiquinol-cytochrome c-2 oxidoreductase; ubiquinol-cytochrome c1 oxidoreductase; ubiquinol-cytochrome c2 reductase; ubiquinol-cytochrome-c reductase; ubiquinol:ferricytochrome-c oxidoreductase; ubiquinone-cytochrome b-c1 oxidoreductase; ubiquinone-cytochrome c oxidoreductase; ubiquinone-cytochrome c reductase): 2 Cytochromes-C-Oxidized + Ubiquinols = 2 H+ + 2 Cytochromes-C-Reduced + Ubiquinones
- ModelSEED rxn17000 (ubiquinol-cytochrome c oxidoreductase; 1.10.2.2-RXN.m; CoQH2-cytochrome c oxidoreductase; QH2:cytochrome c oxidoreductase; coenzyme Q-cytochrome c reductase; coenzyme QH2-cytochrome c reductase; dihydrocoenzyme Q-cytochrome c reductase; electron transport complex III; reduced coenzyme Q-cytochrome c reductase; reduced ubiquinone-cytochrome c oxidoreductase; reduced ubiquinone-cytochrome c reductase, complex III (electron transport); ubihydroquinol:cytochrome c oxidoreductase; ubiquinol-cytochrome c-2 oxidoreductase; ubiquinol-cytochrome c1 oxidoreductase; ubiquinol-cytochrome c2 reductase; ubiquinol-cytochrome-c reductase; ubiquinol:ferricytochrome-c oxidoreductase; ubiquinone-cytochrome b-c1 oxidoreductase; ubiquinone-cytochrome c oxidoreductase; ubiquinone-cytochrome c reductase): 2 Cytochromes-C-Oxidized + Ubiquinols = 2 H+ + 2 Cytochromes-C-Reduced + Ubiquinones
- ModelSEED rxn27461 (1.10.2.2-RXN.d; CoQH2-cytochrome c oxidoreductase; QH2:cytochrome c oxidoreductase; coenzyme Q-cytochrome c reductase; coenzyme QH2-cytochrome c reductase; dihydrocoenzyme Q-cytochrome c reductase; electron transport complex III; reduced coenzyme Q-cytochrome c reductase; reduced ubiquinone-cytochrome c oxidoreductase; reduced ubiquinone-cytochrome c reductase, complex III (electron transport); ubihydroquinol:cytochrome c oxidoreductase; ubiquinol-cytochrome c oxidoreductase; ubiquinol-cytochrome c-2 oxidoreductase; ubiquinol-cytochrome c1 oxidoreductase; ubiquinol-cytochrome c2 reductase; ubiquinol-cytochrome-c reductase; ubiquinol:ferricytochrome-c oxidoreductase; ubiquinone-cytochrome b-c1 oxidoreductase; ubiquinone-cytochrome c oxidoreductase; ubiquinone-cytochrome c reductase): 2 Cytochromes-C-Oxidized + Ubiquinols = 2 H+ + 2 Cytochromes-C-Reduced + Ubiquinones
- ModelSEED rxn37876 (1.10.2.2-RXN.e; CoQH2-cytochrome c oxidoreductase; QH2:cytochrome c oxidoreductase; coenzyme Q-cytochrome c reductase; coenzyme QH2-cytochrome c reductase; dihydrocoenzyme Q-cytochrome c reductase; electron transport complex III; reduced coenzyme Q-cytochrome c reductase; reduced ubiquinone-cytochrome c oxidoreductase; reduced ubiquinone-cytochrome c reductase, complex III (electron transport); ubihydroquinol:cytochrome c oxidoreductase; ubiquinol-cytochrome c oxidoreductase; ubiquinol-cytochrome c-2 oxidoreductase; ubiquinol-cytochrome c1 oxidoreductase; ubiquinol-cytochrome c2 reductase; ubiquinol-cytochrome-c reductase; ubiquinol:ferricytochrome-c oxidoreductase; ubiquinone-cytochrome b-c1 oxidoreductase; ubiquinone-cytochrome c oxidoreductase; ubiquinone-cytochrome c reductase): 2 Cytochromes-C-Oxidized + Ubiquinols = 2 H+ + 2 Cytochromes-C-Reduced + Ubiquinones
- ModelSEED rxn37878 (1.10.2.2-RXN.n; CoQH2-cytochrome c oxidoreductase; QH2:cytochrome c oxidoreductase; coenzyme Q-cytochrome c reductase; coenzyme QH2-cytochrome c reductase; dihydrocoenzyme Q-cytochrome c reductase; electron transport complex III; reduced coenzyme Q-cytochrome c reductase; reduced ubiquinone-cytochrome c oxidoreductase; reduced ubiquinone-cytochrome c reductase, complex III (electron transport); ubihydroquinol:cytochrome c oxidoreductase; ubiquinol-cytochrome c oxidoreductase; ubiquinol-cytochrome c-2 oxidoreductase; ubiquinol-cytochrome c1 oxidoreductase; ubiquinol-cytochrome c2 reductase; ubiquinol-cytochrome-c reductase; ubiquinol:ferricytochrome-c oxidoreductase; ubiquinone-cytochrome b-c1 oxidoreductase; ubiquinone-cytochrome c oxidoreductase; ubiquinone-cytochrome c reductase): 2 Cytochromes-C-Oxidized + Ubiquinols = 2 H+ + 2 Cytochromes-C-Reduced + Ubiquinones
